Left side:
- guanosine(2270) in 21S rRNA: GENERIC:11905; reactive part GMP residue (CHEBI:74269, position 2270)
- S-adenosyl-L-methionine [S-adenosyl-L-methionine zwitterion]: CHEBI:59789; formula C15H23N6O5S, charge 1; SMILES C[S+](CC[C@H]([NH3+])C(=O)[O-])C[C@H]1O[C@@H](n2cnc3c(N)ncnc32)[C@H](O)[C@@H]1O
Right side:
- 2'-O-methylguanosine(2270) in 21S rRNA: GENERIC:11906; reactive part 2'-O-methylguanosine 5'-phosphate residue (CHEBI:74445, position 2270)
- S-adenosyl-L-homocysteine [S-adenosyl-L-homocysteine zwitterion]: CHEBI:57856; formula C14H20N6O5S, charge 0; SMILES Nc1ncnc2c1ncn2[C@@H]1O[C@H](CSCC[C@H]([NH3+])C(=O)[O-])[C@@H](O)[C@H]1O
- H(+) [hydron]: CHEBI:15378; formula H, charge 1; SMILES [H+]
Reaction SMILES (left to right): *O[C@H]1[C@@H](O)[C@H](N2C=NC3=C2N=C(N)NC3=O)O[C@@H]1COP(*)(=O)[O-].C[S+](CC[C@H]([NH3+])C(=O)[O-])C[C@H]1O[C@@H](N2C=NC3=C2N=CN=C3N)[C@H](O)[C@@H]1O>>*O[C@H]1[C@@H](OC)[C@H](N2C=NC3=C2N=C(N)NC3=O)O[C@@H]1COP(*)(=O)[O-].NC1=NC=NC2=C1N=CN2[C@@H]1O[C@H](CSCC[C@H]([NH3+])C(=O)[O-])[C@@H](O)[C@H]1O.[H+]
Status: approved, chemically balanced.

Enzymes curated in Swiss-Prot (1 proteins, 1 organisms):
- Saccharomyces cerevisiae (strain ATCC 204508 / S288c) (Baker's yeast): MRM1, rRNA methyltransferase 1, mitochondrial (P25270; experimental; PMID:8266080)

Literature: PMID:8266080

These participants make up RHEA:47768: guanosine(2270) in 21S rRNA + S-adenosyl-L-methionine = 2'-O-methylguanosine(2270) in 21S rRNA + S-adenosyl-L-homocysteine + H(+)
Gene Ontology function: GO:0062105 RNA 2'-O-methyltransferase activity
Specific form of: a guanosine in 21S rRNA + S-adenosyl-L-methionine = a 2'-O-methylguanosine in 21S rRNA + S-adenosyl-L-homocysteine + H(+) (RHEA:47772)
